Pathway: (R)-pantothenate biosynthesis
Organism: Desulforudis audaxviator (strain MP104C)

Class: Cofactor biosynthesis

Sub-pathway: beta-alanine from L-aspartate
Step 1 of 1: Aspartate 1-decarboxylase, gene panD (Daud_0102), UniProt B1I1N9, EC 4.1.1.11
  L-aspartate + H(+) = beta-alanine + CO2 [RHEA:19497]
  Cofactors: pyruvate
  Location: Cytoplasm
  Evidence for the pathway: by sequence model
